# Deleted entry
EC 2.7.7.54
Class: Transferases > Transferring phosphorus-containing groups > Nucleotidyltransferases

Comment:
- Deleted entry: phenylalanine adenylyltransferase. The activity is part of EC 6.3.2.40, cyclopeptine synthase.

History:
- EC 2.7.7.54 created 1989, deleted 2013
